Oxidoreductases; Acting on the aldehyde or oxo group of donors
Rhea reaction RHEA:56856

Enzyme classification: EC 1.2.8.2, Oxidoreductases; Acting on the aldehyde or oxo group of donors; EC 1.2.99.6, carboxylate reductase; EC 1.2.99.7, aldehyde dehydrogenase (FAD-independent)
Equation: an aldehyde + A + H2O = a carboxylate + AH2 + H(+)
Participants:
- an aldehyde [aldehyde]: CHEBI:17478; formula CHOR, charge 0; SMILES *C=O
- A [hydrogen acceptor]: CHEBI:13193; formula R, charge 0; SMILES *
- H2O [water]: CHEBI:15377; formula H2O, charge 0; SMILES O
- a carboxylate [carboxylic acid anion]: CHEBI:29067; formula CO2R, charge -1; SMILES [1*]C(=O)[O-]
- AH2 [hydrogen donor]: CHEBI:17499; formula H2R, charge 0; SMILES [H]*[H]
- H(+) [hydron]: CHEBI:15378; formula H, charge 1; SMILES [H+]
Reaction SMILES (left to right): *C([H])=O.*.[H]O[H]>>[1*]C(=O)[O-].[H]*[H].[H+]
Status: approved, chemically balanced.
Cross-references: EcoCyc CARBOXYLATE-REDUCTASE-RXN; MetaCyc CARBOXYLATE-REDUCTASE-RXN; KEGG R00544
General form of 6 reaction(s):
- an aldehyde + NADP(+) + H2O = a carboxylate + NADPH + 2 H(+) (RHEA:11888)
- an aldehyde + a quinone + H2O = a quinol + a carboxylate + H(+) (RHEA:13881)
- an aldehyde + NAD(+) + H2O = a carboxylate + NADH + 2 H(+) (RHEA:16185)
- an aldehyde + 2 oxidized [2Fe-2S]-[ferredoxin] + H2O = a carboxylate + 2 reduced [2Fe-2S]-[ferredoxin] + 3 H(+) (RHEA:16421)
- an aldehyde + O2 + H2O = a carboxylate + H2O2 + H(+) (RHEA:16829)
- an aldehyde + 2 Fe(III)-[cytochrome c] + H2O = a carboxylate + 2 Fe(II)-[cytochrome c] + 3 H(+) (RHEA:79339)

Enzymes curated in Swiss-Prot (8 proteins, 4 organisms):
- Aromatoleum aromaticum (strain DSM 19018 / LMG 30748 / EbN1) (Azoarcus sp. (strain EbN1)): aorB, Aldehyde oxidoreductase tungsten-binding subunit AorB (Q5P143; experimental; PMID:24214948, PMID:30766522, PMID:35874620, PMID:37267359)
- Escherichia coli (strain K12): paoA, Aldehyde oxidoreductase iron-sulfur-binding subunit PaoA (P77165; experimental; PMID:19368556, PMID:21081498, PMID:30945846); paoB, Aldehyde oxidoreductase FAD-binding subunit PaoB (P77324; experimental; PMID:19368556, PMID:21081498, PMID:30945846); paoC, Aldehyde oxidoreductase molybdenum-binding subunit PaoC (P77489; experimental; PMID:19368556, PMID:21081498, PMID:30945846)
- Escherichia coli O157:H7: paoA, Aldehyde oxidoreductase iron-sulfur-binding subunit PaoA (Q8X6I9; by similarity); paoB, Aldehyde oxidoreductase FAD-binding subunit PaoB (Q8X6J0; by similarity); paoC, Aldehyde oxidoreductase molybdenum-binding subunit PaoC (Q8X6J4; by similarity)
- Megalodesulfovibrio gigas (Desulfovibrio gigas): mop, Aldehyde oxidoreductase (Q46509)

Literature: PMID:10679276, PMID:10727945, PMID:2550230, PMID:14659539, PMID:7502041
